Pathway figure: Acute hyperglycemia rapidly stimulates VEGF mRNA translation in the kidney. Role of angiotensin type 2 receptor (AT2)
Paper: Acute hyperglycemia rapidly stimulates VEGF mRNA translation in the kidney. Role of angiotensin type 2 receptor (AT2). Robert T. Day, et al. Cell Signal. ;22(12):1849-1857. PMC2939232, F10
Text mining of the figure suggests these Homo sapiens genes: MTOR, EEF2K, EEF2
Text mining of the figure suggests these Mus musculus genes: Mtor, Eef2k, Eef2

Caption: The diagram depicts a summary of the data obtained in this study. AT1 activation by hyperglycemia activates mTOR independently of Akt and leads to inactivation of eEF2K but is not sufficient to cause the dephosphorylation and activation of eEF2. Activation of AT2 stimulates the Akt-mTOR pathway that inactivates eEF2K and activates PP2A that dephosphorylates eEF2; AT2 also mediates hyperglycemia-induced increment in eEF1A. Activation of eEF2 and up-regulation of eEF1A stimulate elongation phase of mRNA translation, leading to increased translation of VEGF mRNA.
